Cln6 (MGI:MGI:2159324)
Organism: Mus musculus
Type: Gene Ontology causal activity model

Annotated activities:
- Cln6 acts causally upstream of or within macromolecule catabolic process [mutant phenotype: PMID 15647513]
- Cln6 acts causally upstream of or within lysosome organization (occurs in brain) [mutant phenotype: PMID 26681805]
- Cln6 acts causally upstream of or within lysosome organization [mutant phenotype: PMID 9600738]
- Cln6 acts causally upstream of or within locomotion involved in locomotory behavior [mutant phenotype: PMID 9600738]
- Cln6 acts causally upstream of or within visual perception [mutant phenotype: PMID 9600738]